HDACs (Histone deacetylases)
Signalling relations curated in SPIKE. Organism: Homo sapiens.
nature reviews molecular cell biology 9:206 2008

Family with members: HDAC1, HDAC10, HDAC11, HDAC2, HDAC3, HDAC4, HDAC5, HDAC6, HDAC7, HDAC8, HDAC9